holo-[2-methylbutanoate polyketide synthase] (cpd41887) in ModelSEED biochemistry

Formed in:
- monacolin J acid + (S)-2-methylbutanoyl-[2-methylbutanoate polyketide synthase] <=> lovastatin acid + holo-[2-methylbutanoate polyketide synthase] (rxn51646)
- ML-236A carboxylate + (S)-2-methylbutanoyl-[2-methylbutanoate polyketide synthase] <=> mevinic carboxylate + holo-[2-methylbutanoate polyketide synthase] (rxn54330)
Consumed in:
- 2 NADPH + S-Adenosyl-L-methionine + 3 H+ + 2 Malonyl-CoA + holo-[2-methylbutanoate polyketide synthase] <=> H2O + 2 NADP + 2 CoA + 2 CO2 + S-Adenosyl-homocysteine + (S)-2-methylbutanoyl-[2-methylbutanoate polyketide synthase] (rxn51614)